Regulon: Glycine regulon
Organism: Agrobacterium tumefaciens str. C58 (Cereon)
Source: RegPrecise 3
Regulator type: RNA regulatory element
Size: 3 genes in 1 operons
Method: comparative genomics reconstruction; positions are relative to the first gene's start codon
Biological process: Glycine metabolism
Effector: Glycine
Regulator family: RF00504
Regulog: Glycine - Rhizobiales

Regulated operons:
Operon gcvT-gcvH-gcvP
  Element: CGCATCATCGTTGGG... at -240 (score 58.8); ACGACGGAACTCTGG... at -155 (score 41.3)
  gcvT (Atu1464): Aminomethyltransferase (glycine cleavage system T protein) (EC 2.1.2.10)
  gcvH (Atu1463): Glycine cleavage system H protein
  gcvP (Atu1462): Glycine dehydrogenase [decarboxylating] (glycine cleavage system P1 protein) (EC 1.4.4.2) / Glycine dehydrogenase [decarboxylating] (glycine cleavage system P2 protein) (EC 1.4.4.2)
